Pathway: protoheme biosynthesis
Organism: Edwardsiella ictaluri (strain 93-146)

Class: Porphyrin-containing compound metabolism

Sub-pathway: protoheme from protoporphyrin-IX
Step 1 of 1: Ferrochelatase, gene hemH (NT01EI_1124), UniProt C5BD17, EC 4.98.1.1
  heme b + 2 H(+) = protoporphyrin IX + Fe(2+) [RHEA:22584]
  Location: Cytoplasm
  Evidence for the pathway: by sequence model
